putrescine biosynthesis II

Organism: Arabidopsis thaliana
Source: AraCyc PMN 17

Reactions in order:
1. L-arginine + H+ => agmatine + CO2 (EC 4.1.1.19; ARGDECARBOX-RXN)
   enzyme: arginine decarboxylase, encoded by ADC2 (AT4G34710), AT2G16500
2. H2O + agmatine => ammonium + N-carbamoylputrescine (EC 3.5.3.12; AGMATINE-DEIMINASE-RXN)
   enzyme: agmatine iminohydrolase, encoded by AIH (AT5G08170.1)
3. 2 H+ + N-carbamoylputrescine + H2O => putrescine + CO2 + ammonium (EC 3.5.1.53; N-CARBAMOYLPUTRESCINE-AMIDASE-RXN)
   no enzyme is linked to this step in the database

Genes (4): ADC2, ADC1, EMB1873, NLP1

Identifier: PWY-43
Pathway class: Putrescine Biosynthesis
Part of: superpathway of polyamine biosynthesis II
Linked pathways: putrescine -> spermidine biosynthesis I
References: PMID 0012435743, 11537482, 17097300, 12782327, 3157043, 12634339

Summary:
Supporting evidence for this pathway in Arabidopsis thaliana col: This pathway is on the list of Common Viridiplantae Pathways (CVP) generated for the COMET project, which includes pathways that are thought to be present in all or most Viridiplantae species including algae. All UPP pathways are automatically imported into databases regardless of Pathologic predictions. Summary from MetaCyc: General Backround The polyamines (the most common of which are putrescine, spermidine, and spermine) are a group of positively charged organic polycations that are involved in many biological processes, including binding to nucleic acids, stabilizing membranes, and stimulating several enzymes [PMID 3157043, 4873311, 1409623, 2185470]. While it is clear that polyamines are essential for normal cell growth, we still do not fully understand their specific molecular functions in vivo [PMID 3157043]. putrescine and spermidine are found in all life forms, and spermine is found mostly in eukaryotes. Putrescine can be formed either directly from L-ornithine by ornithine decarboxylase (ODC) (see putrescine biosynthesis III) or indirectly from L-arginine by arginine decarboxylase (ADC) (see putrescine biosynthesis I and putrescine biosynthesis II). While the ODC pathway was considered the only mammalian pathway for polyamine biosynthesis, recently the presence of the ADC pathway in mammals has been demonstrated [PMID 11804860, 14738999]. In higher plants the presence of both pathways has been known for some time [PMID 11537482]. In bacteria, both pathways are common, and are often found side by side in the same organism [PMID 3157043]. About This Pathway There are two flavors of the ADC pathway. In both cases L-arginine is first converted to agmatine by a biosynthetic arginine decarboxylase. However, in enterobacteria and mycobacteria agmatine is converted directly to putrescine by the enzyme agmatinase (see putrescine biosynthesis I), while in higher plants, Pseudomonas spp., Aeromonas spp., and lactic bacteria, agmatine is first hydrolyzed by agmatine deiminase into N-carbamoylputrescine and ammonia, and putrescine is formed by removal of the ureido group from N-carbamoylputrescine by the enzyme N-carbamoylputrescine amidohydrolase. It should be mentioned that it has been suggested that in Pseudomonas aeruginosa this pathway can operate in a catabolic manner [PMID 6768836, 3534538, 11673419], catalyzing the degradation of L-arginine through putrescine into succinate, supplying the bacteria with carbon and nitrogen (see L-arginine degradation IV (arginine decarboxylase/agmatine deiminase pathway)). Since the main catabolic arginine pathway in these bacteria is the succinyltransferase pathway (see L-arginine degradation II (AST pathway)), there is still some debate whether this is a true arginine degradation pathway. However, it is agreed that the last two steps of the pathway are used for catabolic agmatine degradation [PMID 12634339].
